PDE4A (Homo sapiens): relations recorded in Comparative Toxicogenomics Database
Pathway Commons computed the links between genes from records about chemicals. Many just mean that two genes share a chemical or a treatment in the cited papers.

PDE4A controls expression of MTOR [PMID 25576684]; PRKCD [PMID 26025416].
PDE4A has its expression controlled by INS [PMID 28628672]; NOG [PMID 27188386]; TGFB1 [PMID 30165855].
PDE4A is affected by 17beta-estradiol [PMID 30165855, 31614463]; 3-isobutyl-1-methyl-7H-xanthine [PMID 28628672]; Arsenic Trioxide [PMID 15070760]; CGP 52608 [PMID 28238834]; N(alpha)-methyl-L-tryptophan [PMID 31054353]; Terbacil [PMID 21251949]; Zinc deficiency [PMID 18356318]; aflatoxin B1 [PMID 30157460]; albuterol [PMID 10763856]; all-trans-retinoic acid [PMID 33167477]; atrazine [PMID 21251949]; benzene [PMID 19162166]; benzo[a]pyrene [PMID 22228805, 26238291, 27901495]; benzo[e]pyrene [PMID 30157460]; bisphenol A [PMID 28628672, 31601247]; bromacil [PMID 21251949]; butanal [PMID 30002397]; cadmium atom [PMID 35301059]; cisplatin [PMID 27392435]; cobalt dichloride [PMID 19376846]; cyanazine [PMID 21251949]; deisopropylatrazine [PMID 21251949]; dexamethasone [PMID 28628672]; dicrotophos [PMID 28302478]; dimethomorph [PMID 21251949].
PDE4A is affected by dorsomorphin [PMID 27188386]; doxorubicin [PMID 29803840, 30031762]; entinostat [PMID 26272509, 27188386]; ethyl methanesulfonate [PMID 23649840]; folic acid [PMID 21867686]; formaldehyde [PMID 23649840, 27905399]; heptanal [PMID 30002397]; hexanal [PMID 30002397]; indometacin [PMID 28628672]; lead(0) [PMID 28903495]; lipopolysaccharide [PMID 21913898]; methapyrilene [PMID 30157460]; methyl methanesulfonate [PMID 23649840]; nonanal [PMID 30002397]; octanal [PMID 30002397]; pentanal [PMID 30002397]; prometon [PMID 21251949]; propanal [PMID 30002397]; propazine [PMID 21251949]; roflumilast [PMID 15901792]; rolipram [PMID 10763856]; simazine [PMID 21251949]; sodium arsenite [PMID 21925251]; valproic acid [PMID 19101580, 23179753, 27188386, 29154799].
PDE4A is in a complex with RORA.